SynGO synapse annotation of Nedd8
Organism: Mus musculus
Type: Gene Ontology causal activity model
Rationale: Similar to ubiquitylation, neddylation requires three sequential reaction steps accomplished by the heterodimeric E1-activating enzyme NAE (Nedd8 activating enzyme), the conjugating enzyme Ubc12 and an as yet incompletely characterized set of E3 ligases (PMID:18793140). Figure 1: Nedd8 is the most abundantly expressed ubiquitin-like protein in neurons and is broadly expressed in the mouse brain. Figure 2: Inhibition of neddylation blocks spine maturation. shRNA knockdown of Nedd8 in DIV12 mouse hippocampal neurons strongly decreased dendritic spine density and increased the number of dendritic filopodia. Figure 2,3: knockdown of Ubc12 and using NAE inhibitor MLN-4924 (Fig. S2c & PMID:19360080) also reduced dendritic spine maturation. Figure 4: Neddylation is active in synapses, as demonstrated by live imaging experiments that quantified the rates of de novo growth and elimination of spines in mature cultured neurons (DIV19) treated for 8 h with vehicle or MLN-4924. Figure 6, 7: molecular characterization of PSD95 (DLG4) neddylation further confirms this process takes place at the postsynapse.. Experimental description: Results, Figure 2 legend: "DIV12 mouse hippocampal neurons were transfected with the indicated plasmids and treated with vehicle (dimethyl sulfoxide (DMSO)) or 1 uM MLN-4924" plasmids; " shRNA vectors targeting mouse Nedd8, Ubc12, and Rbx1, as well as a -shRNA control, were purchased from Sigma-Aldrich. Nedd8 (NM_008683) ... Ubc12 (NM_145578)"
Gene products: Nedd8

Annotated activities:
1. activity of Nedd8 [RNAi, cell-based assay, confocal microscopy, pharmacological assay: PMID 25581363]
   part of: regulation of postsynapse assembly (occurs in glutamatergic synapse (part of hippocampal formation)) [PMID 25581363]